Olfr1484 (MGI:MGI:3031318)
Organism: Mus musculus
Type: Gene Ontology causal activity model

Annotated activities:
- Or5b122 acts causally upstream of or within sensory perception of smell [sequence alignment: PMID 14611657]
- Or5b122 acts causally upstream of or within G protein-coupled receptor signaling pathway [sequence alignment: PMID 14611657]
- Or5b122 has olfactory receptor activity [sequence alignment: PMID 14611657]
Other statements:
- Or5b122 (located in membrane) [sequence alignment: PMID 14611657]